PPP2R5E: pathway-derived functional interactions
Reactome functional interaction network. Organism: Homo sapiens.

PPP2R5E acts on [catalysis] RAF1.
PPP2R5E is acted on by [catalysis, same complex] CSNK1A1, CSNK1D, CSNK1E, CSNK1G2, CSNK1G3, GSK3B.
PPP2R5E is functionally linked, without direction, to [same complex, shared input] APC, APC2, AXIN1, BTRC, CTNNB1, FBXW11, TBL1X, TBL1XR1, TBL1Y.
PPP2R5E is inhibited by (-) [inhibition] AKT1, AKT2, AKT3, YWHAB, YWHAG, YWHAQ.